Fam3d (MGI:MGI:1201784)
Organism: Mus musculus
Type: Gene Ontology causal activity model

Annotated activities:
- Fam3d has no recorded molecular function [no data found: GO_REF:0000015]
Other statements:
- Fam3d (located in extracellular region) [direct assay: PMID 22226334]